Somatostatin receptor type 2 (gene SSTR2, UniProt P30874, HMDBP08008, locus 17q24); also called SRIF-1, SS-2-R, SS2-R, SS2R

Organism: Homo sapiens
Location: Cell membrane; Multi-pass membrane protein
General function: Involved in G-protein coupled receptor protein signaling pathway
Specific function: Receptor for somatostatins-14 and -28. This receptor is coupled via pertussis toxin sensitive G proteins to inhibition of adenylyl cyclase. In addition it stimulates phosphotyrosine phosphatase and PLC via pertussis toxin insensitive as well as sensitive G proteins. In RIN-5F cells, this receptor inhibits calcium entry by suppressing voltage dependent calcium-channels
Domains: 7tm_1 (PF00001)

Associated metabolites
Calcium; Octreotide (PMID 19537708, 11752352); Vapreotide (PMID 19708854)

Gene Ontology
Component: intrinsic to membrane; membrane part; cell part; integral to membrane
Function: peptide receptor activity; somatostatin receptor activity; peptide receptor activity, g-protein coupled; neuropeptide receptor activity; receptor activity; signal transducer activity; molecular transducer activity
Process: signaling; signaling pathway; cell surface receptor linked signaling pathway; g-protein coupled receptor protein signaling pathway

References
PMID 14702039, PMID 15489334, PMID 1346068, PMID 10619399, PMID 8386508, PMID 10551867